Class: G protein-coupled receptor

Ligands:
- Endogenous: α-linolenic acid (agonist, full agonist, family selective; pEC50 5.5; human; PMID 22519963)
- Endogenous: α-linolenic acid (agonist, full agonist; pEC50 5.1; rat; PMID 18320172)
- Endogenous: linoleic acid (agonist, full agonist; pEC50 5.9; human; PMID 16702987)
- Endogenous: myristic acid (agonist, full agonist; pEC50 5.2; human; PMID 22282525)
- Endogenous: oleic acid (agonist, full agonist; pEC50 4.7; human; PMID 22282525)
- GW9508 (agonist, partial agonist; pEC50 5.5; human; PMID 16702987, 18827341)
- NCG21 (agonist, full agonist, selective; pEC50 5.9; human; PMID 19007110)
- TUG-1197 (agonist; pEC50 6.8; mouse; PMID 27570890)
- TUG-1197 (agonist, selective; pEC50 6.6; human; PMID 27570890)
- TUG-891 (agonist, full agonist, selective; pEC50 7.0; unknown; PMID 22519963)
- compound A [PMID 24997608] (agonist, selective; pEC50 7.6; human; PMID 24997608)
- grifolic acid (agonist, partial agonist; pA2 5.0; human; PMID 19471906)
- grifolic acid methyl ether (agonist, partial agonist; pA2 5.0; human; PMID 20685848, 19471906)

Target: FFA4 receptor
Family: Free fatty acid receptors
Genes: human FFAR4; mouse Ffar4; rat Ffar4